5-Hydroxy-N-formylkynurenine (cpd03359) in ModelSEED biochemistry

formula C11H12N2O5, charge 0, mass 252.0; SMILES [NH3+][C@@H](CC(=O)c1cc(O)ccc1NC=O)C(=O)[O-]; InChIKey LSTOUSIIVKMJBU-QMMMGPOBSA-N

Synonyms: 5-Hydroxy-N-formyl-L-kynurenine

KEGG C05648; BiGG 5hoxnfkyn

Formed in:
- O2 + 5-Hydroxy-L-tryptophan => 5-Hydroxy-N-formylkynurenine (rxn01949, EC 1.13.11.52)
Consumed in:
- H2O + 5-Hydroxy-N-formylkynurenine => Formate + H+ + 5-Hydroxykynurenine (rxn03362, EC 3.5.1.9)